Glycan: V3(NeuAc)2-Gb5Cer
KEGG glycan G00100
Also called: (Gal)3 (GalNAc)1 (Glc)1 (Neu5Ac)2 (Cer)1

## Properties
- Mass: 1434.3 (Cer)
- Composition: (Gal)3 (GalNAc)1 (Glc)1 (Neu5Ac)2 (Cer)1

## Pathways
- Glycosphingolipid biosynthesis - globo and isoglobo series (map00603)
- Metabolic pathways (map01100)

## Classification
- Lipids > SP  Sphingolipids > SP06 Acidic glycosphingolipids > SP0601 Gangliosides

## Cross-references
- CCSD
- GlyTouCan: G50116PC
- LIPIDMAPS: LMSP0601AE00
- JCGGDB: JCGG-STR001130
